MNXR158252: Butyrate Coenzyme A Ligase

Reaction: undecanoyl-CoA (MNXM1104752) + diphosphate (MNXM11) + AMP (MNXM728294) = undecanoate (MNXM13228) + ATP (MNXM3) + CoA (MNXM727276)
Mass and charge balanced.

The same reaction in each source database:
- BiGG HMR_0184 (Butyrate Coenzyme A Ligase): AMP C10H12N5O7P + Diphosphate + Undecanoyl Coenzyme A = ATP C10H12N5O13P3 + Coenzyme A + Undecylic Acid
- Rhea 44080: undecanoate + ATP + CoA = undecanoyl-CoA + AMP + diphosphate
- VMH HMR_0184: ATP + Coenzyme A + Undecanoic acid => AMP + Diphosphate + Undecanoyl-CoA
